alpha-galactosidase (EC 3.2.1.22): catalytic mechanism

alpha-galactosidase is a member of the glycoside hydrolase, family 27 and catalyses the hydrolysis of terminal, non-reducing alpha-D-galactose residues in alpha-D-galactosides, including galactose oligosaccharides, galactomannans and galactolipids such as raffinose, melibiose, and stachyose (in descending order of reactivity).
Reference protein: Alpha-galactosidase, Os10g0493600 (Q9FXT4) of Oryza sativa subsp. japonica (Rice)
Reaction: water (CHEBI:15377) + melibiose (CHEBI:28053) => D-galactopyranose (CHEBI:4139) + D-glucopyranose (CHEBI:4167)

Catalytic residues:
- Asp185 (Asp130 in PDB 1uas chain A, CATH 3.20.20.70): covalent catalysis
- Asp240 (Asp185 in PDB 1uas chain A, CATH 3.20.20.70): proton shuttle (general acid/base)

Mechanism proposal 1 (rating 3 of 3): Glycoside hydrolase family 27 enzymes are all thought to proceed via a double displacement mechanism with retention of sterochemistry at the anomeric carbon. In this mechanism, one of the two catalytic aspartate residues acts as a nucleophile and becomes attached to the anomeric carbon of the sugar substrate. The other aspartate acts as a general acid/base which activates the catalytic water.
Step 1. 
References: Crystal Structure of Rice -Galactosidase Complexed with D-Galactose (PMID:12657636); The 1.9 Å structure of α-N-acetylgalactosaminidase: molecular basis of glycosidase deficiency diseases (PMID:12005440); alpha-Galactosidase from cultured rice (Oryza sativa L. var. Nipponbare) cells. (PMID:12423882); Catalytic mechanism of human alpha-galactosidase. (PMID:19940122); Crystal structure of alpha-galactosidase from Trichoderma reesei and its complex with galactose: implications for catalytic mechanism. (PMID:15136043); Stereochemical course of hydrolytic reaction catalyzed by alpha-galactosidase from cold adaptable marine bacterium of genus Pseudoalteromonas. (PMID:25353020); Structural analysis of Saccharomyces cerevisiae alpha-galactosidase and its complexes with natural substrates reveals new insights into substrate specificity of GH27 glycosidases. (PMID:20592022)
